# Quinclorac
KEGG compound C18806

Properties:
* Formula: C10H5Cl2NO2
* Exact mass: 240.9697
* Mol weight: 242.05

Classification:
* Pesticides > Pesticides > Herbicides > Benzoic acid herbicides

Cross-references:
* CAS: 84087-01-4
* PubChem: 124489480
